KRTAP9-4 (Homo sapiens): relations recorded in Comparative Toxicogenomics Database

KRTAP9-4 is affected by 2-palmitoylglycerol [PMID 37199045]; aflatoxin B1 [PMID 27153756]; copper(II) sulfate [PMID 19549813].